MNXR194324: reaction in the MetaNetX namespace

Reaction: 1-naphthaleneacetate + NH4(+) = 1-naphthaleneacetamide + H2O
Mass and charge balanced.
Compounds:
- 1-naphthaleneacetate (MNXM150077; chebi:156230), C12H9O2, charge -1, SMILES O=C([O-])CC1=CC=CC2=CC=CC=C21
- NH4(+) (MNXM729302; chebi:28938), H4N, charge 1, SMILES [H][N+]([H])([H])[H]
- 1-naphthaleneacetamide (MNXM723587; chebi:81810), C12H11NO, charge 0, SMILES NC(=O)CC1=CC=CC2=CC=CC=C21
- H2O (WATER; mnx:WATER), H2O, charge 0, SMILES [H]O[H]

The same reaction in each source database:
- Rhea 64824: 1-naphthaleneacetamide + H2O = 1-naphthaleneacetate + NH4(+)
